synaptamide
Mus musculus, Comparative Toxicogenomics Database, MeSH C000628804

Effects on cell and tissue processes:
- [3-(2-hydroxy-4-(1,1-dimethylheptyl)phenyl)-4-(3-hydroxypropyl)cyclohexanol affects ethanolamine metabolic process] which results in decreased abundance of synaptamide, in Corpus Striatum (PMID 30542263)
- [3-(2-hydroxy-4-(1,1-dimethylheptyl)phenyl)-4-(3-hydroxypropyl)cyclohexanol affects ethanolamine metabolic process] which results in decreased abundance of synaptamide, in Hippocampus (PMID 30542263)
- [3-(2-hydroxy-4-(1,1-dimethylheptyl)phenyl)-4-(3-hydroxypropyl)cyclohexanol affects ethanolamine metabolic process] which results in decreased abundance of synaptamide, in Cerebral Cortex (PMID 30542263)
- [3-(2-hydroxy-4-(1,1-dimethylheptyl)phenyl)-4-(3-hydroxypropyl)cyclohexanol affects ethanolamine metabolic process] which results in decreased abundance of synaptamide, in Hypothalamus (PMID 30542263)
- [3-(2-hydroxy-4-(1,1-dimethylheptyl)phenyl)-4-(3-hydroxypropyl)cyclohexanol affects ethanolamine metabolic process] which results in decreased abundance of synaptamide, in Mesencephalon (PMID 30542263)
- [Cannabidiol affects ethanolamine metabolic process] which results in increased abundance of synaptamide, in Eye (PMID 30550613)
- [[Cannabidiol affects lipid metabolic process] which affects ethanolamine metabolic process] which results in increased abundance of synaptamide, in Eye (PMID 30550613)
- [Cannabidiol affects lipid metabolic process] which results in increased abundance of synaptamide, in Eye (PMID 30550613)
- [Dronabinol affects lipid metabolic process] which results in decreased abundance of synaptamide, in Hippocampus (PMID 29408467)
- [Dronabinol affects lipid metabolic process] which results in decreased abundance of synaptamide, in Cerebellum (PMID 29408467)
- [Dronabinol affects lipid metabolic process] which results in decreased abundance of synaptamide, in Thalamus (PMID 29408467)
- [Dronabinol affects lipid metabolic process] which results in decreased abundance of synaptamide, in Hypothalamus (PMID 29408467)
- [Dronabinol affects lipid metabolic process] which results in decreased abundance of synaptamide, in Mesencephalon (PMID 29408467)
- [Dronabinol affects lipid metabolic process] which results in decreased abundance of synaptamide, in Brain Stem (PMID 29408467)
